Candidate Homo sapiens genes, from OCR of the figure and alias matching: BMP6, BMP8A, BMP5, TGFB1, TGFB2, TGFB3, GDF11, MSTN, INHBC, INHBE, ACTB, INHBB, INHBA, INHA, BMP2, BMP4, NODAL, GDF2, BMP10, BMPR2, RUNX2, GDF15, GDF10, GDF9, DKK1, SOST, PTH, LRP5, LRP6, APC, PTH1R

Caption: Bone morphogenetic proteins (BMPs) signaling pathways. (A) BMP lineage. (B) BMP signaling pathway for osteoblast differentiation. (C) Crosstalk between BMP and other signaling pathways
Paper: Osteobiologies for Spinal Fusion from Biological Mechanisms to Clinical Applications: A Narrative Review. Byeong-Rak Keum, et al. Int J Mol Sci. 2023 Dec;24(24). PMC10743675, F4
Pathway figure: Bone morphogenetic proteins (BMPs) signaling pathways
